Organism: Homo sapiens
Source: HGNC, mainclass

Members (6):
1. ARLN, ERLN, MRLN, PLN, SLN, STRIT1

Category: Regulins